One subsystem of iCstr1054FB23 (BioModels MODEL2304270001), a genome-scale metabolic model of Corynebacterium striatum: 9 reactions and 12 genes.

- Hydrogen cyanide + Thiosulfate → 2 H+ + Sulfite + Thiocyanate in the default. Cyanide sulfurtransferase (EC 2.8.1.1), encoded by I6I11_07050 or I6I11_07295 or I6I11_12330. Rhea 16881, 16882; KEGG R01931; MetaNetX MNXR138187.
- 4 H+ + 3 NADPH + Sulfite → 3 H2O + Hydrogen sulfide + 3 NADP+ in the default. Sulfite reductase (NADPH2) (EC 1.8.1.2), encoded by I6I11_12125. Rhea 13801, 13802; KEGG R00858; MetaNetX MNXR104650.
- O-Acetyl-L-serine + Hydrogen sulfide → Acetate + L-Cysteine in the default. Cysteine synthase (EC 2.5.1.47, 2.5.1.65), encoded by I6I11_06535. Rhea 14829, 14830; KEGG R00897; MetaNetX MNXR97007.
- Hydrogen sulfide + O-Succinyl-L-homoserine ⇌ L-Homocysteine + Succinate in the default. O succinylhomoserine lyase  H2S (EC 2.5.1.-, 2.5.1.48), no gene assigned. Rhea 27826, 27827; KEGG R01288; MetaNetX MNXR104382.
- ATP + H+ + Sulfate → Adenosine 5'-phosphosulfate + Diphosphate in the default. Sulfate adenylyltransferase (EC 2.7.7.4), encoded by I6I11_07420 and I6I11_07425. Rhea 18133, 18134; KEGG R00529; MetaNetX MNXR104240.
- Adenosine 5'-phosphosulfate + ATP → ADP + H+ + 3'-Phosphoadenylyl sulfate in the default. Adenylyl-sulfate kinase (EC 2.7.1.25), encoded by I6I11_07420. Rhea 24152, 24153; KEGG R00509; MetaNetX MNXR95159.
- H2O + 3'-Phosphoadenylyl sulfate → Adenosine 5'-phosphosulfate + Phosphate in the default. 3'-Phospho-5'-adenylyl sulfate 3'-phosphohydrolase (EC 3.1.3.7), encoded by I6I11_13500. KEGG R00508; MetaNetX MNXR96322.
- 3'-Phosphoadenylyl sulfate + Reduced thioredoxin → 2 H+ + Adenosine 3',5'-bisphosphate + Sulfite + Oxidized thioredoxin in the default. Phosphoadenylyl-sulfate reductase (thioredoxin) (EC 1.8.4.8), encoded by I6I11_07430 or I6I11_08370 or I6I11_09110. KEGG R02021; MetaNetX MNXR102376.
- Acetyl-CoA + L-Serine ⇌ O-Acetyl-L-serine + CoA in the default. Serine O-acetyltransferase (EC 2.3.1.30), encoded by I6I11_06540. Rhea 24560, 24561; KEGG R00586; MetaNetX MNXR104275.

Subsystem: Sulfur metabolism